References for The Calcium Load-activated Calcium Channel (CLAC) Family (TC 1.A.106)

Alanay, Y., B. Ergüner, E. Utine, O. Haçariz, P.O. Kiper, E.Z. Taşkıran, F. Perçin, E. Uz, M.&.#.3.5.0.;. Sağiroğlu, B. Yuksel, K. Boduroglu, and N.A. Akarsu. (2014). TMCO1 deficiency causes autosomal recessive cerebrofaciothoracic dysplasia. Am J Med Genet A 164A: 291-304.
Batchelor-Regan, H., B. Xin, A. Zhou, and H. Wang. (2021). From Disease Description and Gene Discovery to Functional Cell Pathway: A Decade-Long Journey for TMCO1. Front Genet 12: 652400.
Li, C.F., W.R. Wu, T.C. Chan, Y.H. Wang, L.R. Chen, W.J. Wu, B.W. Yeh, S.S. Liang, and Y.L. Shiue. (2017). Transmembrane and Coiled-Coil Domain 1 Impairs the AKT Signaling Pathway in Urinary Bladder Urothelial Carcinoma: A Characterization of a Tumor Suppressor. Clin Cancer Res 23: 7650-7663.
Li, J., C. Liu, Y. Li, Q. Zheng, Y. Xu, B. Liu, W. Sun, Y. Li, S. Ji, M. Liu, J. Zhang, D. Zhao, R. Du, Z. Liu, G. Zhong, C. Sun, Y. Wang, J. Song, S. Zhang, J. Qin, S. Ling, X. Wang, and Y. Li. (2019). TMCO1-mediated Ca leak underlies osteoblast functions via CaMKII signaling. Nat Commun 10: 1589.
Sun, G., S. Gong, S. Lan, Y. He, Y. Sun, and Z. Zhang. (2024). TMCO1 regulates cell proliferation, metastasis and EMT signaling through CALR, promoting ovarian cancer progression and cisplatin resistance. Cell Mol Biol (Noisy-le-grand) 70: 99-109.
Sun, Z., H. Zhang, X. Wang, Q.C. Wang, C. Zhang, J.Q. Wang, Y.H. Wang, C.Q. An, K.Y. Yang, Y. Wang, F. Gao, C. Guo, and T.S. Tang. (2018). TMCO1 is essential for ovarian follicle development by regulating ER Castore of granulosa cells. Cell Death Differ. [Epub: Ahead of Print]
Wang, J., P. Zhu, Z. Li, X. Su, M. Qi, A. Zhou, and X. Kong. (2025). TMCO1 as an Endoplasmic Reticulum Calcium Load-Activated Channel: Mechanisms and Disease Implications. Biomolecules 15:.
Wang, Q.C., Q. Zheng, H. Tan, B. Zhang, X. Li, Y. Yang, J. Yu, Y. Liu, H. Chai, X. Wang, Z. Sun, J.Q. Wang, S. Zhu, F. Wang, M. Yang, C. Guo, H. Wang, Q. Zheng, Y. Li, Q. Chen, A. Zhou, and T.S. Tang. (2016). TMCO1 Is an ER Ca2+ Load-Activated Ca2+ Channel. Cell 165: 1454-1466.
Wunderlich, J. (2022). Updated List of Transport Proteins in. Front Cell Infect Microbiol 12: 926541.
Yang, K.Y., S. Zhao, H. Feng, J. Shen, Y. Chen, S.T. Wang, S.J. Wang, Y.X. Zhang, Y. Wang, C. Guo, H. Liu, and T.S. Tang. (2022). Ca homeostasis maintained by TMCO1 underlies corpus callosum development via ERK signaling. Cell Death Dis 13: 674.
Zhang, N., M. Tang, M. Wen, Y. Cao, and B. OuYang. (2020). Expression, purification and characterization of TMCO1 for structural studies. Protein Expr Purif 179: 105803. [Epub: Ahead of Print]
Zhong, W., X. Wang, L. Yang, Y. Wang, Q. Xiao, S. Yu, R.D. Cannon, Y. Bai, C. Zhang, D. Chen, P. Ji, X. Gao, and J. Song. (2022). Nanocarrier-Assisted Delivery of Metformin Boosts Remodeling of Diabetic Periodontal Tissue via Cellular Exocytosis-Mediated Regulation of Endoplasmic Reticulum Homeostasis. ACS Nano. [Epub: Ahead of Print]